Organism: Homo sapiens
Assembly: Heterotrimer

Components:
USP46 (Ubiquitin carboxyl-terminal hydrolase 46, UniProt P62068), 1 copy
WDR48 (WD repeat-containing protein 48, UniProt Q8TAF3), 1 copy
WDR20 (WD repeat-containing protein 20, UniProt Q8TBZ3), 1 copy

EC: 3.4.19.12
hu.MAP: huMAP3_07921.1, huMAP3_01746.1
Evidence: physical interaction evidence used in manual assertion (ECO:0000353); wwpdb:6jlq
References: PMID 31632687, PMID 37798301, PMID 30466959

Complex: USP46 deubiquitinase complex
Complex Portal accession: CPX-9281
Also called: USP46-UAF1 complex; USP46 deubiquitylase complex

Deubiquitinase complex responsible for the removal of ubiquitin chains from proteins. The complex appears to be required for the deubiquitination of proteins involved in cell development and cellular signaling. May act as a positive regulator of Wnt signaling by deubiquitylating the cell surface LRP6 (O75581), inhibiting its turnover.

Properties: The USP domain of USP46 consists of three subdomains named as fingers, palm, and thumb. WDR48 interacts with the USP46 fingers subdomain via a small, highly polar surface on the WDR48 beta propeller. WDR48 and WDR20 stabilize the structural elements around the catalytic site of USP46 and have a synergistic effect on the activation of the deubiquitinase.

Gene Ontology: positive regulation of canonical Wnt signaling pathway (GO:0090263); cysteine-type deubiquitinase activity (GO:0004843); peptidase complex (GO:1905368); cytoplasm (GO:0005737); ubiquitin binding (GO:0043130)